A KEGG ortholog group

## Reactions catalysed
- 3-Amino-2-oxopropyl phosphate + 1-Deoxy-D-xylulose 5-phosphate <=> Pyridoxine phosphate + Orthophosphate + 2 H2O (R05838)

## Pathways
- Vitamin B6 metabolism (map00750)
- Metabolic pathways (map01100)
- Biosynthesis of cofactors (map01240)

## Modules
- Pyridoxal phosphate biosynthesis, erythrose-4P => pyridoxal-P (M00124)

## Functional classification
- Enzymes > 2. Transferases > 2.6  Transferring nitrogenous groups > 2.6.99  Transferring other nitrogenous groups > 2.6.99.2  pyridoxine 5'-phosphate synthase

This ortholog is pyridoxine 5-phosphate synthase.
KEGG ortholog K03474
Symbol: pdxJ
EC: 2.6.99.2

## Genes in model organisms
- Escherichia coli K-12 MG1655: pdxJ
- Pseudomonas aeruginosa PAO1: pdxJ
- Synechocystis sp. PCC 6803: pdxJ

## Cross-references
- COG: COG0854

## References
- Laber B et al. Vitamin B6 biosynthesis: formation of pyridoxine 5'-phosphate from 4-(phosphohydroxy)-L-threonine and 1-deoxy-D-xylulose-5-phosphate by PdxA and PdxJ protein. FEBS Lett 449:45-8 (1999) doi:10.1016/S0014-5793(99)00393-2
